Type: synthetic organic

Targets:
1. phosphatidylinositol-4,5-bisphosphate 3-kinase catalytic subunit alpha [PIK3CA] (inhibitor, inhibition; pIC50 6.3; human)
2. phosphatidylinositol-4,5-bisphosphate 3-kinase catalytic subunit beta [PIK3CB] (inhibitor, inhibition; pIC50 6.3; human)
3. phosphatidylinositol-4,5-bisphosphate 3-kinase catalytic subunit delta [PIK3CD] (inhibitor, inhibition, selective; pIC50 7.3; human)
4. phosphatidylinositol-4,5-bisphosphate 3-kinase catalytic subunit gamma [PIK3CG] (inhibitor, inhibition; pIC50 6.3; human)

Ligand: dezapelisib